slit2 (ZFIN:ZDB-GENE-010306-3)
GO-CAM causal activity model. Organism: Danio rerio.

Annotated activities:
- slit2 acts causally upstream of or within axonal defasciculation [PMID 15229183]
- slit2 acts causally upstream of or within endocardial progenitor cell migration to the midline involved in heart field formation [PMID 21385766]
- slit2 acts causally upstream of or within anterior/posterior axon guidance [PMID 19605629]
- slit2 acts causally upstream of or within negative regulation of axon extension [PMID 16033800]
- slit2 acts causally upstream of or within axon guidance [PMID 15716341]
- slit2 acts causally upstream of or within morphogenesis of a branching structure [PMID 15229183]
- slit2 acts causally upstream of or within central nervous system projection neuron axonogenesis [PMID 22956848]